IL16: innate immunity interactions
Curated in InnateDB. Organism: Homo sapiens.

- CD4 interacts with IL16 (physical association; IL16 dna). experimental interaction detection, PMID 7910967; anti bait coimmunoprecipitation, PMID 7910967
- CD9 interacts with IL16 (physical association; IL16 dna). fluorescence microscopy, PMID 16144798; fluorescence-activated cell sorting, mast cell, leukemia cell line, PMID 16144798
- Complex of 4 interactors (physical association; IL16 dna). anti bait coimmunoprecipitation, T cell, PMID 18097041
- Complex of 4 interactors (physical association; IL16 dna). electrophoretic mobility supershift assay, T cell, PMID 18097041
- Complex of 5 interactors (physical association; IL16 dna). chromatin immunoprecipitation assays, T cell, PMID 18097041
- GABPA interacts with IL16 (physical association; IL16 dna). electrophoretic mobility supershift assay, PMID 9990060
- GABPB1 interacts with IL16 (physical association; IL16 dna). pull down, T cell, PMID 18097041
- HSPA8 interacts with IL16 (physical association; IL16 dna). pull down, T cell, PMID 18097041; affinity chromatography technology, PMID 18097041
- IL16 interacts with DMRTB1 (physical association). two hybrid, PMID 16189514
- IL16 interacts with EFEMP2 (physical association). two hybrid, PMID 16189514
- IL16 interacts with FCGR1A (physical association). competition binding, fibroblast, osteosarcoma cell line, PMID 14607889
- IL16 interacts with HDAC3 (physical association; IL16 dna). pull down, T cell, PMID 18097041; affinity chromatography technology, PMID 18097041
- IL16 interacts with PPP1R12A (physical association; IL16 dna). two hybrid, PMID 12923170; anti bait coimmunoprecipitation, leukocyte, PMID 12923170; affinity chromatography technology, PMID 12923170
- IL16 interacts with PPP1R12B (physical association; IL16 dna). two hybrid, PMID 12923170; pull down, PMID 12923170; surface plasmon resonance, PMID 12923170; anti tag coimmunoprecipitation, embryonic kidney cell line, PMID 12923170; affinity chromatography technology, PMID 12923170
- IL16 interacts with PPP1R12C (physical association; IL16 dna). two hybrid, PMID 12923170; anti tag coimmunoprecipitation, embryonic kidney cell line, PMID 12923170; affinity chromatography technology, PMID 12923170
- IL16 interacts with SSSCA1 (physical association). two hybrid, PMID 16189514
- IL16 interacts with USHBP1 (physical association). two hybrid, PMID 16189514
- IL16 physically interacts with IL16 (physical interaction; IL16 dna, IL16 dna). molecular sieving, PMID 7910967; pull down, PMID 7910967
- Phosphorylation of IL16 by CSNK2A1 (phosphorylation reaction; CSNK2A1 as enzyme, IL16 as enzyme target; IL16 dna). protein kinase assay, PMID 12450396
- Phosphorylation of IL16 by CDK1 (phosphorylation reaction; CDK1 as enzyme, IL16 as enzyme target; IL16 dna). protein kinase assay, PMID 12450396